Nicotinate Biosynthesis in Helicobacter pylori 26695
Subsystem of iIT341, a genome-scale metabolic model of Helicobacter pylori 26695. It holds 7 reactions and 5 genes.

reaction | equation | compartment | EC | gene rule | PMID
L-aspartate oxidase | L-Aspartate + NAD+ → 2 H+ + Iminoaspartate + NADH | cytosol | 1.4.1.21 | - | -
Quinolinate synthase | Dihydroxyacetone phosphate + Iminoaspartate → 2 H2O + Phosphate + Quinolinate | cytosol | 2.5.1.72 | HP1356 | -
Nicotinate-nucleotide diphosphorylase (carboxylating) | 2 H+ + 5-Phospho-alpha-D-ribose 1-diphosphate + Quinolinate → CO2 + Nicotinate D-ribonucleotide + Diphosphate | cytosol | 2.4.2.19 | HP1355 | -
Nicotinate-nucleotide adenylyltransferase | ATP + H+ + Nicotinate D-ribonucleotide → Deamino-NAD+ + Diphosphate | cytosol | 2.7.7.18, 2.7.7.1 | HP1337 | -
NAD synthase (nh3) | ATP + Deamino-NAD+ + Ammonium → AMP + H+ + NAD+ + Diphosphate | cytosol | 6.3.5.1, 6.3.1.5 | HP0329 | -
NAD kinase | ATP + NAD+ → ADP + H+ + NADP+ | cytosol | 2.7.1.23 | HP1394 | -
Nicotinamide-nucleotide adenylyltransferase | ATP + H+ + NMN → NAD+ + Diphosphate | cytosol | 2.7.7.18, 2.7.7.1 | HP1337 | -

Genes: HP1394, HP0329, HP1337, HP1355, HP1356